EC 5.6.1.6: channel-conductance-controlling ATPase (BRENDA) (part 4 of 7)
Variants in Homo sapiens: E1371Q (mutation in nucleotide-binding domain 2, prevents ATP hydrolysis without affecting ATP binding and stabilizes the open state of the channel by almost 1000fold) [Beck 2008]; I331C (modification rate by methanethiosulfonate ethyl ammonium and (2-sulfonatoethyl) methanethiosulfonate is slower in the open state than in the closed state) [Beck 2008]; K335C (modification rate by methanethiosulfonate ethyl ammonium and (2-sulfonatoethyl) methanethiosulfonate is slower in the open state than in the closed state) [Beck 2008]; L333C (modification rate by methanethiosulfonate ethyl ammonium and (2-sulfonatoethyl) methanethiosulfonate is slower in the open state than in the closed state) [Beck 2008]; construction of 26 Cys-substituted mutant and analysis of change in cAMP-activated whole cell conductance [Beck 2008]; R334C (modification rate by methanethiosulfonate ethyl ammonium and (2-sulfonatoethyl) methanethiosulfonate is not dependent on open/closed state) [Beck 2008]; T338C (modification rate by methanethiosulfonate ethyl ammonium and (2-sulfonatoethyl) methanethiosulfonate is slower in the open state than in the closed state) [Beck 2008]; G551D (mutation in ATP-binding pocket 2, abolishes ATP-dependent gating, results in an open probability of the channel that is 100fold lower than that of wild-type. The ATP analog N6-(2-phenylethyl)-ATP increases G551D currents mainly by increasing the open time of the channel. This effect is reduced when N6-(2-phenylethyl)-ATP is applied together with ATP) [Bompadre 2008]; G551D/Y1219G (lowered binding affinity at the ATP binding-pocket 2, no influence on the increasing of the open time of the channel by N6-(2-phenylethyl)-ATP) [Bompadre 2008]; W401G/G551D (significant reduction of the increasing of the open time of the channel by N6-(2-phenylethyl)-ATP) [Bompadre 2008]; Y1219G (decreases the apparent affinity of ATP and P-ATP) [Bompadre 2008]; W401G (little effect on the sensitivity of the channel opening rate to the concentration of ATP, but shortens the open time constant) [Zhou 2006]; Y1219G (decrease in the apparent affinity for ATP by 50fold) [Zhou 2006]; E1371S (mutation in CFTR mutant lacking all cysteine residues due to replacement by alanine, except Cys590 and Cys592, which are replaced by leucine. Mutant can be locked in an open state) [Cui 2006]; F508C/E1371S (mutation in CFTR mutant lacking all cysteine residues due to replacement by alanine, except Cys590 and Cys592, which are replaced by leucine. Mutation F508C prevents the cysless E1371S channel from maintaining the permanently open state, allowing closing to occur. Specifically, benzyl-methanethiosulphonate modification restores the gating behaviour to that of cysless E1371S) [Cui 2006]
Variants in Homo sapiens: construction of human-murine CFTR chimeras with sequences from nucleotide-binding domain 1, nucleotide-binding domain 2, or the regulatory domain of human CFTR replaced by the equivalent regions of murine CFTR. The gating behavior of human-murine regulatory domain and human CFTR are indistinguishable, whereas human-murine nucleotide-binding domain 1 and human-murine nucleotide-binding domain2 have subtle effects on channel gating, prolonging both burst duration and interburst interval. By contrast, human-murine nucleotide-binding domain1-2, containing both nucleotide-binding domains of murine CFTR, reproduces the gating behavior of the subconductance state of murine CFTR, which has dramatically prolonged channel openings [Scott-Ward 2007]; construction of isogenic lung epithelial cell lines expressing either mutant or wild-type CFTR, development of a series of nominally isogenic, clonal bronchial epithelial cell lines stably expressing a 3 GFP-N-terminal labeled WT-CFTR, using as a parental cell line the IB3-1 cells initially obtained 4 from a cystic fibrosis patient with DELTAF508/W1282X cftr alleles, Pseudomonas aeruginosa infection phenotypes, overview [Bajmoczi 2009]; construction of truncation mutant DELTANBD2 CFTR terminating at residue 1172 [Aleksandrov 2008]; the most common naturally occurring mutation, DELTAF508, omits the phenylalanine residue at position 508 in the first nucleotide binding domain, NBD1, of CFTR. The mutant protein is retained in the endoplasmic reticulum and degraded by the ubiquitin-proteasome system. Expression of NBD1 plus the regulatory domain of DELTAF508 CFTR, i.e. DELTAFRD, restores the biogenesis of mature DELTAF508 CFTR protein. In addition, DELTAFRD elicits a cAMP-stimulated anion conductance response in primary human bronchial epithelial cells isolated from homozygous DELTAF508 cystic fibrosis patients [Sun 2008]; E543C/T996C (cross-linking between residues T996C and E543C at the CL3/NBD1 interface rapidly and reversibly arrests channel gating) [He 2008]; L172C/D1341C (the cross-linking between L172C of CL1 and D1341C of NBD2 rapidly and reversibly inhibited channel gating) [He 2008]; construction of Cys-less mutant CFTR. The most common naturally occurring mutation, deletion of phenylalanine 508, and many other disease-associated mutations occur in the nucleotide binding domains and the cytoplasmic loops of the membrane-spanning domains [He 2008]; V171C/L408C (the mutation has essentially no influence on gating) [He 2008]
Variants in Homo sapiens: F337C (the cysteine introduced at a position in the pore-lining TM6 region of CFTR is accessible to extracellular methanesulfonate reagents, the mutant becomes significantly more inwardly rectified in the presence of sodium (2-sulfonatoethyl)methanesulfonate) [Fatehi 2008]; K335C (the cysteine introduced at a position in the pore-lining TM6 region of CFTR is accessible to extracellular methanesulfonate reagents) [Fatehi 2008]; R334C (the cysteine introduced at a position in the pore-lining TM6 region of CFTR is accessible to extracellular methanesulfonate reagents) [Fatehi 2008]; S341C (the cysteine introduced at a position in the pore-lining TM6 region of CFTR is accessible to extracellular methanesulfonate reagents, charge-dependent changes in I-V shape in this mutant, indicating that deposition of charge at this position also alters anion movement in the pore) [Fatehi 2008]; T338C (Au(CN)2 - can modify T338C-CFTR with or without cAMP stimulation in contrast to the wild-type enzyme) [Fatehi 2008]; T338C (the cysteine introduced at a position in the pore-lining TM6 region of CFTR is accessible to extracellular methanesulfonate reagents) [Fatehi 2008]; D1152H (mutation in the CFTR gene causing cystic fibrosis) [Segal 2008]; mutations in the CFTR gene cause cystic fibrosis, phenotypes in the Jewish and Arab population in Israel, overview [Segal 2008]; W1282X (mutation in the CFTR gene causing cystic fibrosis) [Segal 2008]; G551A (the signature sequence mutant does not show activation of the the CFTR chloride channel activity by Cd2+ in contrast to mutant G551D) [Wang 2009]; G551C (the signature sequence mutant shows activation of the the CFTR chloride channel activity by Cd2+ in contrast to the wild-type enzyme) [Wang 2009]; G551D (the signature sequence mutation completely abrogates the ATP-dependent gating of the CFTR chloride channel and results in a severe phenotype of cystic fibrosis. The mutant shows highly sensitivity to activation by Cd2+ in contrast to the wild-type enzyme) [Wang 2009]; L548C (the signature sequence mutant shows activation of the the CFTR chloride channel activity by Cd2+ in contrast to the wild-type enzyme) [Wang 2009]; Q552C (the mutant does not show activation of the the CFTR chloride channel activity by Cd2+) [Wang 2009]; R553C (the mutant does not show activation of the the CFTR chloride channel activity by Cd2+) [Wang 2009]; S549C (the signature sequence mutant shows activation of the the CFTR chloride channel activity by Cd2+ in contrast to the wild-type enzyme) [Wang 2009]
Variants in Homo sapiens: T547C (the mutant does not show activation of the the CFTR chloride channel activity by Cd2+) [Wang 2009]; enzyme knockout by RNAi, folding defects caused by deletion of F508 that occur before and after the calnexin-dependent association of membrane spanning domains MSD1 and MSD2, mechanism, overview [Rosser 2008]; introduction of an extracellular 3HA-tag, consisting of amino acid residues of SLEYPYDVPDYASYPYDVPDYAYPYDVPD, into the 4th extracellular loop after residue 897 in the G551D CFTR mutant and the wild-type enzyme as well as into the mutant DELTAF508 CFTR. Heterologous overexpression fails to alter endocytic organellar pH [Barriere 2009]; deletion of Phe508 constitutes the most prevalent of a number of mutations in CFTR that cause cystic fibrosis, mutation leads to CFTR misfolding and retention in the endoplasmic reticulum, as well as impaired channel activity. The biosynthetic defect can be partially overcome by small molecule correctors, once at the cell surface, small-molecule potentiators enhance the channel activity of DELTAPhe508 CFTR, VRT-532 exhibit both corrector and potentiator functions [Wellhauser 2009]; R352E (channels bearing the R352E mutation exhibit frequent transitions to subconductance levels) [Jordan 2008]; R352E/D993R (channels bearing the revertant mutation R352E/D993R, primarily exhibit transitions to the full conductance level) [Jordan 2008]; R352E/E1104R (channels bearing the R352E mutation, or the double mutant R352E/E1104R, exhibit frequent transitions to subconductance levels) [Jordan 2008]; R352X (charge-destroying mutations at R352 alter CFTR single channel behavior) [Jordan 2008]; DELTAF508 (in-frame deletion without a phenylalanine residue at position 508 within nucleotide binding domain 1: mass spectral measurements of backbone amide 1H/2H exchange rates in reveal that mutant DELTAF508 increases backbone dynamics at residues 509-511 and the adjacent protein segments but not elsewhere in NBD1. These measurements also confirm a high level of flexibility in the protein segments exhibiting variable conformations in the crystal structures) [Lewis 2010]; DELTAF508/F409L/F4929S/F433L/G550E/R553Q/R555K/H667R (mutant bearing an in-frame deletion without a phenylalanine residue at position 508 within nucleotide-binding domain 1 as well as several solubilizing mutations: Crystal structure refined at 2.55 A: The side chain of residue V510 in this loop is completely solvent exposed) [Lewis 2010]; DELTAF508/F429S/F494N/Q637R (mutant bearing an in-frame deletion without a phenylalanine residue at position 508 within nucleotide-binding domain 1 as well as several solubilizing mutations: Crystal structure refined at 2.3 A: The side chain of residue V510 in this loop is completely solvent exposed) [Lewis 2010]
Variants in Homo sapiens: DELTAF508/F494N/Q637R (mutant bearing an in-frame deletion without a phenylalanine residue at position 508 within nucleotide-binding domain 1 as well as several solubilizing mutations: Crystal structure refined at 2.05 A: The side chain of residue V510 in this loop is completely solvent exposed) [Lewis 2010]; F409L/F4929S/F433L/G550E/R553Q/R555K/H667R (mutant bearing no in-frame deletion of a phenylalanine residue at position 508 but with several solubilizing mutations: Crystal structure refined at 2.55 A: The side chain of residue V510 in this loop is buried) [Lewis 2010]; introduction of cysteine resiudes to a human CFTR variant from which all cysteines had been removed by mutagenesis and which includes a mutation in NBD1, V510A, to increase the level of protein expression in the cell membrane. Methanethiosulfonate reagents modify cysteines introduced at 14 of 16 sites studied in the juxtamembrane region of loop 3, in all cases leading to inhibition of channel function. In most cases, both the functional effects of modification and the rate of modification are similar for negatively and positively charged methanethiosulfonate reagents. Single-channel recordings indicate that, at all sites, inhibition is the result of an methanethiosulfonate reagent-induced decrease in channel open probability, in no case the conductance of open channels is altered by modification. For mutants L941C, I942C, K946C, I947C, H950C, L973C, N974C, S977C, I980C, A981C, and I982C, macroscopic currents are inhibited by both 2-sulfanoethyl methanethiosulfonate and [2-(trimethylammonium)ethyl] methanethiosulfonate. Mutant T943C, V944C, and R975C are inhibited by 2-sulfanoethyl methanethiosulfonate but not significantly affected by [2-(trimethylammonium)ethyl] methanethiosulfonate exposure. Mutants F976C and L983C, are not significantly affected by either 2-sulfanoethyl methanethiosulfonate or [2-(trimethylammonium)ethyl]methanethiosulfonate [El Hiani 2012]; G551D/W401F (mutation based on G551D in NBD1 signature motif, which completely abolishes ATP-induced openings of the channel. Additional mutation W401Y become ATP-responsive and are potentiated by N6-2-phenylethyl-ATP) [Tsai 2010]; G551D/W401Y (mutation based on G551D in NBD1 signature motif, which completely abolishes ATP-induced openings of the channel. Additional mutation W401Y become ATP-responsive and are potentiated by N6-2-phenylethyl-ATP) [Tsai 2010]; CFTR gating is mainly controlled by ATP binding and hydrolysis in site 2, whereas site 1, which harbors several non-canonical substitutions in ATP-interacting motifs, is considered degenerated. The degenerated site 1 can be rebuilt to complement or support site 2 for CFTR function [Tsai 2010]
Variants in Homo sapiens: W401F (mutation W401Y facilitates channel closure from the lock-open state. W401F appears better than W401Y, which is in turn superior to tryptophan, in stabilizing the lock-open state) [Tsai 2010]; W401Y (mutation W401Y facilitates channel closure from the lock-open state. W401F appears better than W401Y, which is in turn superior to tryptophan, in stabilizing the lock-open state) [Tsai 2010]; introduction of Cys residues in a CFTR variant in which all cysteines had been removed by mutagenesis, and patch clamp recording to quantify the rate of access of cysteine-reactive probes. The large [2-sulfonatoethyl]methanethiosulfonate molecule and permeant Au(CN)2- ions, are applied to either side of the membrane to modify cysteines substituted for Leu-102 in the first transmembrane region and Thr-338 in the sixth transmembrane region. Channel opening and closing are altered by mutations in the nucleotide binding domains of the channel. For both [2-sulfonatoethyl]methanethiosulfonate and Au(CN)2-, access to these two cysteines from the cytoplasmic side is faster in open channels, whereas access to these same sites from the extracellular side is faster in closed channels. These results are consistent with alternating access to the transmembrane regions, however with the open state facing inwardly and the closed state facing outwardly [Wang 2012]; introduction of cysteine resiudues to a Cys-less mutant and cysteine scanning of TM12 of CFTR using intracellularly applied 2-sulfonatoethyl methanethiosulfonate reagents. Data show high reaction rates of substituted cysteines toward the probes, strong blocker protection of cysteines against reaction, and reaction-induced alterations in channel conductance, supporting the idea that TM12 of CFTR contributes to the lining of the ion permeation pathway [Bai 2011]; Y1219F (mutation at NBD2, decreases ATP binding affinity and significantly increases the prevalence of the long-lasting opening events with a time constant of tens of seconds) [Shimizu 2010]; Y1219G (mutation at NBD2, decreases ATP binding affinity and significantly increases the prevalence of the long-lasting opening events with a time constant of tens of seconds) [Shimizu 2010]; Y1219I (mutation at NBD2, decreases ATP binding affinity and significantly increases the prevalence of the long-lasting opening events with a time constant of tens of seconds) [Shimizu 2010]; Y1219W (mutation at NBD2, decreases ATP binding affinity and significantly increases the prevalence of the long-lasting opening events with a time constant of tens of seconds) [Shimizu 2010]
Variants in Homo sapiens: A299C (site-directed mutagenesis, the engineered cysteine reacts with intracellular 2-sulfonatoethyl methanethiosulfonate) [Zhang 2015]; A326C (site-directed mutagenesis, the substituted cysteine does not respond to neither internal nor external 2-sulfonatoethyl methanethiosulfonate and is inaccessible to channel-permeant thiol-specific reagent [Au(CN)2]-) [Zhang 2015]; F310C (site-directed mutagenesis, the engineered cysteine reacts with intracellular 2-sulfonatoethyl methanethiosulfonate) [Zhang 2015]; F311C (site-directed mutagenesis, the engineered cysteine reacts with intracellular 2-sulfonatoethyl methanethiosulfonate) [Zhang 2015]; L323C (site-directed mutagenesis, the substituted cysteine does not respond to neither internal nor external 2-sulfonatoethyl methanethiosulfonate and is inaccessible to channel-permeant thiol-specific reagent [Au(CN)2]-) [Zhang 2015]; N306C (site-directed mutagenesis, the engineered cysteine reacts with intracellular 2-sulfonatoethyl methanethiosulfonate) [Zhang 2015]; R303C (site-directed mutagenesis, the engineered cysteine reacts with intracellular 2-sulfonatoethyl methanethiosulfonate) [Zhang 2015]; S307C (site-directed mutagenesis, the engineered cysteine reacts with intracellular 2-sulfonatoethyl methanethiosulfonate) [Zhang 2015]; D924R (site-directed mutagenesis, the mutant shows brief transitions to all conductance levels, it can reach the open state but not stably) [Cui 2013]; D993R (site-directed mutagenesis, the mutant opens to all 3 levels, but none are stable. The mutant can reach the open state but not stably) [Cui 2013]; R347A (site-directed mutagenesis, the mutant emphasizes s1 state, brief transitions to s2 state and the open state, it can reach the open state but not stably) [Cui 2013]; R347A/R352A (site-directed mutagenesis, the mutant opens to all 3 levels, s1 state is much more stable than in the wild-type, s2 state is unstable, the open state is unstable. The mutant can reach the open state but not stably) [Cui 2013]; R347D (site-directed mutagenesis, the mutant emphasizes s1 state, no transitions to s2 state and the open state, the mutant cannot reach the open state) [Cui 2013]; R347D/D924R (site-directed mutagenesis, the mutant emphasizes s2 state, rare and brief transitions to the open state, it can reach the open state but not stably) [Cui 2013]; R347D/D924R/D993R (site-directed mutagenesis, the mutant opens to all 3 levels, s1 state is much more stable than in the wild-type, s2 state is relatively stabilized, the open state is unstable. The mutant can reach the open state but not stably) [Cui 2013]
Variants in Homo sapiens: R347D/D924R/R352E/D993R (site-directed mutagenesis, the mutant primarily flickers between s2 state and the open state, s1 state is much more stable than in the wild-type, the mutant shows slightly reduced single channel conductance, it can reach the open state but not stably) [Cui 2013]; R347D/D993R (site-directed mutagenesis, the mutant shows very stable s2 state, but rare and brief transitions to both s1 state and the open state. It can reach the open state but not stably) [Cui 2013]; R347K (site-directed mutagenesis, the mutant is wild-type-like) [Cui 2013]; R352E (site-directed mutagenesis, the mutant opens to all 3 levels, s1 state is much more stable than in wild-type, s2 state is unstable, the open state is unstable. The mutant can reach the open state but not stably) [Cui 2013]; R352E/D924R (site-directed mutagenesis, the mutant opens to all 3 levels, but none are stable. The mutant can reach the open state but not stably) [Cui 2013]; R352E/D993R (site-directed mutagenesis, the mutant is wild type-like, with increased transitions to s1 and s2 states, it shows slightly reduced single-channel conductance, the impact on the open state is wild type-like) [Cui 2013]; A462F (site-directed mutagenesis, the mutation abolishes nucleotide interaction with ATP-binding site 1, the mutant exhibits a low, ATP-dependent open probability due to a reduced opening rate with a normal burst duration. The A462F mutation interfers with processing and trafficking to the cell membrane) [Randak 2013]; D1370N (site-directed mutagenesis of a conserved residue in the Walker B motif of ATP-binding site 2, the mutation abolishes P1,P5-di(adenosine-5') pentaphosphate, Ap5A, inhibition of current) [Randak 2013]; D572N (site-directed mutagenesis of a conserved residue in the Walker B motif of ATP-binding site 1, the mutation does not abolish P1,P5-di(adenosine-5') pentaphosphate, Ap5A, inhibition of current) [Randak 2013]; K1250A (site-directed mutagenesis of a conserved residue in the Walker A motif of ATP-binding site 2, the mutation abolishes P1,P5-di(adenosine-5') pentaphosphate, Ap5A, inhibition of current) [Randak 2013]; K464A (site-directed mutagenesis of a conserved residue in the Walker A motif of ATP-binding site 1, the mutation does not abolish P1,P5-di(adenosine-5') pentaphosphate, Ap5A, inhibition of current) [Randak 2013]; photolabeling of CFTR with 8-N3-[32P]AMP or 8-N3-[32P]ATP [Randak 2013]; S1248F (site-directed mutagenesis, the mutation abolishes nucleotide interaction with ATP-binding site 2, the mutant exhibits a low, ATP-dependent open probability due to a reduced opening rate with a normal burst duration. The S1248F mutation does not interfere with processing and trafficking to the cell membrane) [Randak 2013]
Variants in Homo sapiens: each class of gain-of-function mutation in the transmembrane segements functionally rescues ATP binding mutants the enzyme presumably by enhancing ATP occupancy of the nucleotide-binding domains (i.e. by allosteric rescue of ATP binding defects in the nucleotide-binding domains), overview [Wei 2014]; P355A (gain of function mutation of a conserved proline at the base of the pore-lining transmembrane segment 6. Multiple substitutions of this proline promote ATP-free CFTR activity and activation by the weak agonist, 5'-adenylyl-beta/gamma-imidodiphosphate (AMP-PNP)) [Wei 2014]; P355F (gain of function mutation of a conserved proline at the base of the pore-lining transmembrane segment 6. Multiple substitutions of this proline promote ATP-free CFTR activity and activation by the weak agonist, 5'-adenylyl-beta/gamma-imidodiphosphate (AMP-PNP)) [Wei 2014]; P355S (gain of function mutation of a conserved proline at the base of the pore-lining transmembrane segment 6. Multiple substitutions of this proline promote ATP-free CFTR activity and activation by the weak agonist, 5'-adenylyl-beta/gamma-imidodiphosphate (AMP-PNP)) [Wei 2014]; human bronchial airway epithelia derived from cystic fibrosis donors are homozygous for the F508del mutation in the enzyme. Photolabeling of CFTR with 8-N3-[32P]AMP or 8-N3-[32P]ATP. Cell surface biotinylation of wild-type and mutant enzyme CFTR [Dong 2015]; influence of Gln1291 mutations on single-channel gating, overview [Dong 2015]; Q1291A (mutating Gln1291 disrupts adenylate kinase- but not ATPase-dependent gating, and reduces channel activity in airway epithelia. The mutant displays significantly reduced Cl- channel function in well differentiated primary human airway epithelia. Gln1291 mutations interfere with Ap5A inhibition of CFTR current) [Dong 2015]; Q1291F (mutating Gln1291 disrupts adenylate kinase- but not ATPase-dependent gating, and reduces channel activity in airway epithelia. The mutant displays significantly reduced Cl- channel function in well differentiated primary human airway epithelia. Gln1291 mutations interfere with Ap5A inhibition of CFTR current. The Q1291F mutation disrupts photolabeling of the AMP-binding site with 8-N3-AMP) [Dong 2015]; Q1291G (mutating Gln1291 disrupts adenylate kinase- but not ATPase-dependent gating, and reduces channel activity in airway epithelia. The mutant displays significantly reduced Cl- channel function in well differentiated primary human airway epithelia. Gln1291 mutations interfere with Ap5A inhibition of CFTR current) [Dong 2015]
Variants in Homo sapiens: Q1291H (mutating Gln1291 disrupts adenylate kinase- but not ATPase-dependent gating, and reduces channel activity in airway epithelia. The mutant displays significantly reduced Cl- channel function in well differentiated primary human airway epithelia. Gln1291 mutations interfere with Ap5A inhibition of CFTR current) [Dong 2015]; Q1291W (mutating Gln1291 disrupts adenylate kinase- but not ATPase-dependent gating, and reduces channel activity in airway epithelia. The mutant displays significantly reduced Cl- channel function in well differentiated primary human airway epithelia. Gln1291 mutations interfere with Ap5A inhibition of CFTR current) [Dong 2015]; Q1291Y (mutating Gln1291 disrupts adenylate kinase- but not ATPase-dependent gating, and reduces channel activity in airway epithelia. The mutant displays significantly reduced Cl- channel function in well differentiated primary human airway epithelia. Gln1291 mutations interfere with Ap5A inhibition of CFTR current) [Dong 2015]; G551D (third most common pathogenic naturally occuring mutation of the enzyme, mutant G551D shows a significantly decreased open probability caused by failure of the mutant channel to respond to ATP. The CFTR-targeted drug, VX-770 (Ivacaftor) potentiates G551D-CFTR function in vitro by boosting its open probability, in the presence of VX-770, G551D-CFTR becomes responsive to ATP, albeit with an unusual time course. A sudden removal of ATP in excised inside-out patches containing the mutant enzyme elicits an initial increase in macroscopic G551D-CFTR current followed by a slow decrease, in contrast to wild-type channels. The stimulatory effect of ATP is abolished by the G551D mutation despite a normal surface expression of the mutant proteins. The two ATP-binding sites in the G551D mutant mediate opposite effects on channel gating. Introduction of mutations that specifically alter ATP-binding affinity in either nucleotide-binding domain (NBD1 or NBD2) into the G551D background, the disease-associated mutation converts site 2, formed by the head subdomain of NBD2 and the tail subdomain of NBD1, into an inhibitory site, whereas site 1 remains stimulatory) [Lin 2014]; G551D/Y1219F (increased ATP washout compared to mutant G551D) [Lin 2014]; G551D/Y1219G (increased ATP washout compared to mutant G551D) [Lin 2014]; G551D/Y1219I (increased ATP washout compared to mutant G551D) [Lin 2014]; G551E (site-directed mutagenesis, the mutant exhibits a similar phenotype like mutant G551D) [Lin 2014]
Variants in Homo sapiens: G551K (site-directed mutagenesis, the mutant does not exhibit a similar phenotype like mutant G551D) [Lin 2014]; G551S (site-directed mutagenesis, the mutant does not exhibit a similar phenotype like mutant G551D) [Lin 2014]; W401G/G551D (acceleration of the slow-phase current decay by the W401G mutation) [Lin 2014]; F337C (site-directed mutagenesis) [Gao 2015]; G1349D (site-directed mutagenesis, a mutation associated with the genetic disease cystic fibrosis) [Gao 2015]; G134D/F337C (site-directed mutagenesis, increased accessibility of the side chain of 338C in the closed state compared to mutant F337C) [Gao 2015]; G134D/T338C (site-directed mutagenesis, limited accessibility of the side chain of 338C in the closed state compared to mutant T338C) [Gao 2015]; open or closed state dependent alterations of the accessibility of the mutated residues for [Au(CN)2]- in presence or absence of ATP, overview. Preferential reactivity of 334C, 335C, and 337C to external [Au(CN)2]- in closed channels [Gao 2015]; R334C (site-directed mutagenesis) [Gao 2015]; T338C (site-directed mutagenesis) [Gao 2015]; DELTAF508 (the deletion mutation is associated with cystic fibrosis) [Odera 2018]; A196C ([2-sulfonatoethyl] methanethiosulfonate-sensitive cysteine mutant) [El Hiani 2016]; A252C ([2-sulfonatoethyl] methanethiosulfonate-sensitive cysteine mutant) [El Hiani 2016]; A367C ([2-sulfonatoethyl] methanethiosulfonate-sensitive cysteine mutant) [El Hiani 2016]; G194C ([2-sulfonatoethyl] methanethiosulfonate-sensitive cysteine mutant) [El Hiani 2016]; G241C ([2-sulfonatoethyl] methanethiosulfonate-sensitive cysteine mutant) [El Hiani 2016]; L188C ([2-sulfonatoethyl] methanethiosulfonate-sensitive cysteine mutant) [El Hiani 2016]; L197C ([2-sulfonatoethyl] methanethiosulfonate-sensitive cysteine mutant) [El Hiani 2016]; M244C ([2-sulfonatoethyl] methanethiosulfonate-sensitive cysteine mutant) [El Hiani 2016]; M245C ([2-sulfonatoethyl] methanethiosulfonate-sensitive cysteine mutant) [El Hiani 2016]; N186C ([2-sulfonatoethyl] methanethiosulfonate-sensitive cysteine mutant) [El Hiani 2016]; N189C ([2-sulfonatoethyl] methanethiosulfonate-sensitive cysteine mutant) [El Hiani 2016]; N306C ([2-sulfonatoethyl] methanethiosulfonate-sensitive cysteine mutant) [El Hiani 2016]; S307C ([2-sulfonatoethyl] methanethiosulfonate-sensitive cysteine mutant) [El Hiani 2016]; W356C ([2-sulfonatoethyl] methanethiosulfonate-sensitive cysteine mutant) [El Hiani 2016]; F337A (the mutation exhibits strong gain of function effects) [Wei 2016]

References:
[Beck 2008] Beck, E.J.; Yang, Y.; Yaemsiri, S.; Raghuram, V. Conformational changes in a pore-lining helix coupled to cystic fibrosis transmembrane conductance regulator channel gating (2008), J. Biol. Chem., 283, 4957-4966.
[Bompadre 2008] Bompadre, S.G.; Li, M.; Hwang, T.C. Mechanism of G551D-CFTR (cystic fibrosis transmembrane conductance regulator) potentiation by a high affinity ATP analog (2008), J. Biol. Chem., 283, 5364-5369.
[Zhou 2006] Zhou, Z.; Wang, X.; Liu, H.Y.; Zou, X.; Li, M.; Hwang, T.C. The two ATP binding sites of cystic fibrosis transmembrane conductance regulator (CFTR) play distinct roles in gating kinetics and energetics (2006), J. Gen. Physiol., 128, 413-422.
[Cui 2006] Cui, L.; Aleksandrov, L.; Hou, Y.; Gentzsch, M.; Chen, J.; Riordan, J.R.; Aleksandrov, A.A. The role of cystic fibrosis transmembrane conductance regulator phenylalanine 508 side chain in ion channel gating (2006), J. Physiol., 572, 347-358.
[Scott-Ward 2007] Scott-Ward, T.S.; Cai, Z.; Dawson, E.S.; Doherty, A.; Da Paula, A.C.; Davidson, H.; Porteous, D.J.; Wainwright, B.J.; Amaral, M.D.; Sheppard, D.N.; Boyd, A.C. Chimeric constructs endow the human CFTR Cl- channel with the gating behavior of murine CFTR (2007), Proc. Natl. Acad. Sci. USA, 104, 16365-16370.
[Bajmoczi 2009] Bajmoczi, M.; Gadjeva, M.; Alper, S.L.; Pier, G.; Golan, D.E. Cystic fibrosis transmembrane conductance regulator and caveolin-1 regulate epithelial cell internalization of Pseudomonas aeruginosa (2009), Am. J. Physiol. Cell Physiol., 297, C263-C277.
[Aleksandrov 2008] Aleksandrov, L.; Aleksandrov, A.; Riordan, J.R. Mg2+-dependent ATP occlusion at the first nucleotide-binding domain (NBD1) of CFTR does not require the second (NBD2) (2008), Biochem. J., 416, 129-136.
[Sun 2008] Sun, F.; Mi, Z.; Condliffe, S.B.; Bertrand, C.A.; Gong, X.; Lu, X.; Zhang, R.; Latoche, J.D.; Pilewski, J.M.; Robbins, P.D.; Frizzell, R.A. Chaperone displacement from mutant cystic fibrosis transmembrane conductance regulator restores its function in human airway epithelia (2008), FASEB J., 22, 3255-3263.
[He 2008] He, L.; Aleksandrov, A.A.; Serohijos, A.W.; Hegedus, T.; Aleksandrov, L.A.; Cui, L.; Dokholyan, N.V.; Riordan, J.R. Multiple membrane-cytoplasmic domain contacts in the cystic fibrosis transmembrane conductance regulator (CFTR) mediate regulation of channel gating (2008), J. Biol. Chem., 283, 26383-26390.
[Fatehi 2008] Fatehi, M.; Linsdell, P. State-dependent access of anions to the cystic fibrosis transmembrane conductance regulator chloride channel pore (2008), J. Biol. Chem., 283, 6102-6109.
[Segal 2008] Segal, I.; Yaakov, Y.; Adler, S.N.; Blau, H.; Broide, E.; Santo, M.; Yahav, Y.; Klar, A.; Lerner, A.; Aviram, M.; Ellis, I.; Mountford, R.; Shteyer, E.; Kerem, E.; Wilschanski, M. Cystic fibrosis transmembrane conductance regulator ion channel function testing in recurrent acute pancreatitis (2008), J. Clin. Gastroenterol., 42, 810-814.
[Wang 2009] Wang, X.; Bompadre, S.G.; Li, M.; Hwang, T.C. Mutations at the signature sequence of CFTR create a Cd(2+)-gated chloride channel (2009), J. Gen. Physiol., 133, 69-77.
[Rosser 2008] Rosser, M.F.; Grove, D.E.; Chen, L.; Cyr, D.M. Assembly and misassembly of cystic fibrosis transmembrane conductance regulator: folding defects caused by deletion of F508 occur before and after the calnexin-dependent association of membrane spanning domain (MSD) 1 and MSD2 (2008), Mol. Biol. Cell, 19, 4570-4579.
[Barriere 2009] Barriere, H.; Bagdany, M.; Bossard, F.; Okiyoneda, T.; Wojewodka, G.; Gruenert, D.; Radzioch, D.; Lukacs, G.L. Revisiting the role of CFTR and counterion permeability in the pH regulation of endocytic organelles (2009), Mol. Biol. Cell, 20, 3125-3141.
[Wellhauser 2009] Wellhauser, L.; Chiaw, P.K.; Pasyk, S.; Li, C.; Ramjeesingh, M.; Bear, C.E. A small-molecule modulator interacts directly with DELTAPhe508-CFTR to modify its ATPase activity and conformational stability (2009), Mol. Pharmacol., 75, 1430-1438.
[Jordan 2008] Jordan, I.K.; Kota, K.C.; Cui, G.; Thompson, C.H.; McCarty, N.A. Evolutionary and functional divergence between the cystic fibrosis transmembrane conductance regulator and related ATP-binding cassette transporters (2008), Proc. Natl. Acad. Sci. USA, 105, 18865-18870.
[Lewis 2010] Lewis, H.A.; Wang, C.; Zhao, X.; Hamuro, Y.; Conners, K.; Kearins, M.C.; Lu, F.; Sauder, J.M.; Molnar, K.S.; Coales, S.J.; Maloney, P.C.; Guggino, W.B.; Wetmore, D.R.; Weber, P.C.; Hunt, J.F. Structure and dynamics of NBD1 from CFTR characterized using crystallography and hydrogen/deuterium exchange mass spectrometry (2010), J. Mol. Biol., 396, 406-430.
[El Hiani 2012] El Hiani, Y.; Linsdell, P. Role of the juxtamembrane region of cytoplasmic loop 3 in the gating and conductance of the cystic fibrosis transmembrane conductance regulator chloride channel (2012), Biochemistry, 51, 3971-3981.
[Tsai 2010] Tsai, M.F.; Jih, K.Y.; Shimizu, H.; Li, M.; Hwang, T.C. Optimization of the degenerated interfacial ATP binding site improves the function of disease-related mutant cystic fibrosis transmembrane conductance regulator (CFTR) channels (2010), J. Biol. Chem., 285, 37663-37671.
[Wang 2012] Wang, W.; Linsdell, P. Alternating access to the transmembrane domain of the ATP-binding cassette protein cystic fibrosis transmembrane conductance regulator (ABCC7) (2012), J. Biol. Chem., 287, 10156-10165.
[Bai 2011] Bai, Y.; Li, M.; Hwang, T.C. Structural basis for the channel function of a degraded ABC transporter, CFTR (ABCC7) (2011), J. Gen. Physiol., 138, 495-507.
[Shimizu 2010] Shimizu, H.; Yu, Y.C.; Kono, K.; Kubota, T.; Yasui, M.; Li, M.; Hwang, T.C.; Sohma, Y. A stable ATP binding to the nucleotide binding domain is important for reliable gating cycle in an ABC transporter CFTR (2010), J. Physiol. Sci., 60, 353-362.
[Zhang 2015] Zhang, J.; Hwang, T.C. The fifth transmembrane segment of cystic fibrosis transmembrane conductance regulator contributes to its anion permeation pathway (2015), Biochemistry, 54, 3839-3850.
[Cui 2013] Cui, G.; Freeman, C.S.; Knotts, T.; Prince, C.Z.; Kuang, C.; McCarty, N.A. Two salt bridges differentially contribute to the maintenance of cystic fibrosis transmembrane conductance regulator (CFTR) channel function (2013), J. Biol. Chem., 288, 20758-20767.
[Randak 2013] Randak, C.O.; Dong, Q.; Ver Heul, A.R.; Elcock, A.H.; Welsh, M.J. ATP and AMP mutually influence their interaction with the ATP-binding cassette (ABC) adenylate kinase cystic fibrosis transmembrane conductance regulator (CFTR) at separate binding sites (2013), J. Biol. Chem., 288, 27692-27701.
[Wei 2014] Wei, S.; Roessler, B.C.; Chauvet, S.; Guo, J.; Hartman, J.L.; Kirk, K.L. Conserved allosteric hot spots in the transmembrane domains of cystic fibrosis transmembrane conductance regulator (CFTR) channels and multidrug resistance protein (MRP) pumps (2014), J. Biol. Chem., 289, 19942-19957.
[Dong 2015] Dong, Q.; Ernst, S.E.; Ostedgaard, L.S.; Shah, V.S.; Ver Heul, A.R.; Welsh, M.J.; Randak, C.O. Mutating the conserved Q-loop glutamine 1291 selectively disrupts adenylate kinase-dependent channel gating of the ATP-binding cassette (ABC) adenylate kinase cystic fibrosis transmembrane conductance regulator (CFTR) and reduces channel function in prima (2015), J. Biol. Chem., 290, 14140-14153.
[Lin 2014] Lin, W.Y.; Jih, K.Y.; Hwang, T.C. A single amino acid substitution in CFTR converts ATP to an inhibitory ligand (2014), J. Gen. Physiol., 144, 311-320.
[Gao 2015] Gao, X.; Hwang, T.C. Localizing a gate in CFTR (2015), Proc. Natl. Acad. Sci. USA, 112, 2461-2466.
[Odera 2018] Odera, M.; Furuta, T.; Sohma, Y.; Sakurai, M. Molecular dynamics simulation study on the structural instability of the most common cystic fibrosis-associated mutant DELTAF508-CFTR (2018), Biophys. Physicobiol., 15, 33-44 .
[El Hiani 2016] El Hiani, Y.; Negoda, A.; Linsdell, P. Cytoplasmic pathway followed by chloride ions to enter the CFTR channel pore (2016), Cell. Mol. Life Sci., 73, 1917-1925 .
[Wei 2016] Wei, S.; Roessler, B.C.; Icyuz, M.; Chauvet, S.; Tao, B.; Hartman, J.L.; Kirk, K.L. Long-range coupling between the extracellular gates and the intracellular ATP binding domains of multidrug resistance protein pumps and cystic fibrosis transmembrane conductance regulator channels (2016), FASEB J., 30, 1247-1262 .